GDP-α-D-glucose biosynthesis

Organism: Arabidopsis thaliana
Source: AraCyc PMN 17

Steps:
1. D-glucopyranose + ATP => D-glucopyranose 6-phosphate + ADP + H+ (EC 2.7.1.1, 2.7.1.2; GLUCOKIN-RXN)
   enzyme: hexokinase, encoded by AT1G47845, AT5G62573
   enzyme: hexokinase, encoded by HXK2 (AT2G19860); evidence: PMID 9014361, 10402427. Note: The Arabidopsis thaliana gene HXK2 was selected for its ability to complement the phenotype of the hxk1 hxk2 yeast double mutant, which completely lacks hexokinase (HXK) activity. The gene allowed the recombinant yeast strains to grown on media supplemented with fructose [PMID 9014361]. In spite of their ability to confer fructose utilization to the recombinant yeast, the enzyme encoded by this gene is unlikely to be a fructokinase as it is able to phosphorylate glucose (data not shown in [PMID 9014361]). A later study showed that its paralog Hexokinase-1 was indeed able to catalyze the phosphorylation of both glucose and fructose [PMID 10402427], although the enzyme shows a definite preference for the former. This, however, has not been demonstrated for the enzyme encoded by HXK2.
   enzyme: glucokinase, encoded by AT4G37840, AT3G20040, AT1G50460
   enzyme: hexokinase, encoded by HXK1 (AT4G29130); evidence: PMID 10402427, 9014361, 16376570. Note: The Arabidopsis thaliana gene HXK1 was selected for its ability to complement the phenotype of the hxk1 hxk2 yeast double mutant, which completely lacks hexokinase (HXK) activity. The gene allowed the recombinant yeast strains to grown on media supplemented with fructose [PMID 9014361]. In spite of their ability to confer fructose utilization to the recombinant yeast, the enzyme encoded by this gene is unlikely to be a fructokinase as it is able to phosphorylate glucose (data not shown [PMID 9014361]). However, a later study showed that the enzyme was indeed able to catalyze the phosphorylation of both glucose and fructose [PMID 10402427], although the enzyme shows a definite preference for the former.
   enzyme: glucokinase//fructokinase, encoded by AT1G47840
2. D-glucopyranose 6-phosphate <=> α-D-glucopyranose 1-phosphate (EC 5.4.2.2; PHOSPHOGLUCMUT-RXN)
   enzyme: phosphoglucomutase, encoded by PGM (AT5G51820)
   enzyme: phosphoglucomutase (alpha-D-glucose-1,6-bisphosphate-dependent), encoded by AT5G17530, AT1G23190, AT1G70820, AT1G70730
3. H+ + α-D-glucopyranose 1-phosphate + GTP => GDP-α-D-glucose + pyrophosphate (EC 2.7.7.34; 2.7.7.34-RXN)
   no enzyme is linked to this step in the database

Genes (13): AT1G47845, HXK2, HKL3, ATHXK4, AT5G62573, HKL1, HXK1, HXK3, PGM, AT5G17530, PGM3, AT1G70820, PGM2

Identifier: PWY-5661
Pathway class: GDP-sugar Biosynthesis
References: PMID 13876631, 11082198, 6034677, 7688733

Summary:
About 50 different nucleoside diphosphate sugars have been isolated, and many of these have been shown to be intermediates in the biosynthesis of various types of complex carbohydrates [PMID 11082198]. These substances and the enzymes involved in their synthesis, i.e., the nueleoside diphosphate sugar pyrophosphorylases, have been found in many organisms, including microorganisms, plants and animals [PMID 6034677, 4880218, 4891956]. The biological synthesis of GDP-α-D-glucose was first described in 1961 in bovine mammary gland [PMID 13876631]. The authors found that it was synthesized from GTP and α-D-glucopyranose 1-phosphate by the enzyme glucose-1-phosphate guanylyltransferase, which they partially purified. A similar enzyme was partially purified from human mast cell tumors [PMID 6034677]. That enzyme also had GDP-D-mannose pyrophosphorylase activity. Surprisingly, no further work has focused on this enzyme since the 1967 publication. A dimeric GDP-D-mannose pyrophosphorylase (EC 2.7.7.13) has been purified from pig liver, and was shown to have higher activity with GDP-α-D-glucose (assayed in the reverse direction) than with GDP-α-D-mannose [PMID 7688733]. The purified small subunit from that enzyme was able to catalyze the GDP-D-mannose pyrophosphorylase activity on its own, but had no activity with α-D-glucopyranose 1-phosphate, prompting the authors to suggest that the (uncharacterized) large subunit may be responsible for the GDP-D-glucose pyrophosphorylase activity. This hypothesis has not been tested yet [PMID 11082198].
